Disinfectant dodecyl dimethyl benzyl ammonium chloride (DDBAC) disrupts gut microbiota, phospholipids, and calcium signaling in honeybees (Apis mellifera) at an environmentally relevant level
Disinfectant dodecyl dimethyl benzyl ammonium chloride (DDBAC) disrupts gut microbiota, phospholipids, and calcium signaling in honeybees (Apis mellifera) at an environmentally relevant level. Qiangqiang Li, et al. Environ Int. 2022 Dec;170:107639-107639. PMC9664769, F5

Effects of 10 mg/L DDBAC exposure on the expression of genes involved in calcium signaling pathways. (A) DDBAC exposure altered the expression of genes involved in calcium signaling pathways that variously function in calcium absorption, muscle contraction, and neurotransmission. The purple box presents DEGs responsive to 10 mg/L DDBAC for 6 or 18 days. The pathway components presented according to resources of the KEGG database: specifically, the “calcium signaling pathway” (map04020), “endocrine and other factor-regulated calcium reabsorption” (map04961), “vascular smooth muscle contraction” (map04270), “dopaminergic synapse” (map04728), and “dilated cardiomyopathy” (map05414). The full names of the components are shown in the abbreviation table. (B) Heat map presenting the expression levels (mean) of differentially expressed genes involved in calcium-related signaling pathways shown in (A). D6, adult honeybees exposed to 10 mg/L DDBAC for 6 days after eclosion; D18, adult honeybees exposed to 10 mg/L DDBAC for 18 days after eclosion; CK6, adult honeybees without DDBAC exposure and sampled at 6-day after eclosion; CK18, adult honeybee without DDBAC exposure and sampled at 18-day after eclosion. (For interpretation of the references to color in this figure legend, the reader is referred to the web version of this article.)

Candidate Homo sapiens genes, from OCR of the figure and alias matching: CAV3, BDNF, DMD
Candidate Mus musculus genes, from OCR of the figure and alias matching: Cav3, Bdnf, Dmd
